MNXR163081: Metabolism (Formation/Degradation) of TrpMetVal

Reaction: L-valine + L-methionine + L-tryptophan = Tryptophanyl-Methionyl-Valine + 2 H2O
Mass and charge balanced.
Compounds:
- L-valine (MNXM199; chebi:57762), C5H11NO2, charge 0, SMILES CC(C)[C@H]([NH3+])C(=O)[O-]
- L-methionine (MNXM738804; chebi:57844), C5H11NO2S, charge 0, SMILES CSCC[C@H]([NH3+])C(=O)[O-]
- L-tryptophan (MNXM741553; chebi:57912), C11H12N2O2, charge 0, SMILES [NH3+][C@@H](CC1=CNC2=C1C=CC=C2)C(=O)[O-]
- Tryptophanyl-Methionyl-Valine (MNXM744943; biggM:trpmetval), C21H30N4O4S, charge 0, SMILES CSCC[C@H](NC(=O)[C@H](N)CC1=CNC2=C1C=CC=C2)C(=O)N[C@@H](C(=O)O)C(C)C
- H2O (WATER; mnx:WATER), H2O, charge 0, SMILES [H]O[H]

The same reaction in each source database:
- BiGG TRPMETVALr (Metabolism (Formation/Degradation) of TrpMetVal): L-Methionine + L-Tryptophan + L-Valine = 2 H2O H2O + Tryptophanyl-Methionyl-Valine
